Reaction: Sugar (MNXM3094) [side 1] = Sugar (MNXM3094) [side 2]
Mass and charge balanced. Transport between compartments.
Compounds:
- Sugar (MNXM3094; keggC:C11477)

The same reaction in each source database:
- MetaCyc: a sugar [inside] <=> a sugar [outside]
- ModelSEED: Sugar [outside] = Sugar [inside]
- ModelSEED: Sugar [inside] = Sugar [outside]

Names: TRANS-RXNBWI-115506.ce; TRANS-RXNBWI-115506.cd

Source identifiers: MetaCyc RXN0-7209, ModelSEED rxn29882, ModelSEED rxn38733
MetaNetX MNXR179066
